A KEGG ortholog group

[Pathways]
- cAMP signaling pathway (map04024)
- Neuroactive ligand-receptor interaction (map04080)

[Functional classification]
- KEGG Orthology (KO) > Brite Hierarchies > Protein families: signaling and cellular processes > Cytokines and neuropeptides
- Cytokines and neuropeptides > Neuropeptides > GPCR binding

Name of this ortholog: glycoprotein hormone alpha-2
KEGG ortholog K25483
Symbol: GPHA2

[Genes in model organisms]
- Homo sapiens (human): GPHA2
- Mus musculus (house mouse): Gpha2
- Drosophila melanogaster (fruit fly): Unknown Gpa2
- Caenorhabditis elegans (nematode): gpla-1
- Rattus norvegicus (rat): Gpha2
- Danio rerio (zebrafish): gpha2

[Cross-references]
- GO: 0031531

[References]
- Hsu SY et al. Evolution of glycoprotein hormone subunit genes in bilateral metazoa: identification of two novel human glycoprotein hormone subunit family genes, GPA2 and GPB5. Mol Endocrinol 16:1538-51 (2002) doi:10.1210/mend.16.7.0871
- Breous E et al. Promoter cloning and characterisation of the transcriptional regulation of the human thyrostimulin A2 subunit. Mol Cell Endocrinol 245:169-80 (2005) doi:10.1016/j.mce.2005.11.009
